Pathway figure: Deciphering the Link Between ERUPR Signaling and MicroRNA in Pathogenesis of Alzheimer’s Disease
Paper: Deciphering the Link Between ERUPR Signaling and MicroRNA in Pathogenesis of Alzheimer’s Disease. Nusrath Yasmeen, et al. Front Aging Neurosci. 2022;14:880167. PMC9126300, F1
Possible Homo sapiens genes, matched automatically to the figure's text: EIF2A, ATF4, XBP1, TRAF2
Possible Mus musculus genes, matched automatically to the figure's text: Eif2a, Atf4, Xbp1, Traf2

Caption: Overview of ER-induced UPR stress signaling pathway. The UPR is an adaptive mechanism activated in response to ER stress. The three UPR stress sensing proteins that are activated are IRE1, PERK, and ATF6, which work independently with an aim to maintain protestatic balance via decreasing the load of misfolded proteins and restoring ER protein homeostasis.
